caprylic aldehyde
Homo sapiens, Comparative Toxicogenomics Database, MeSH C031639

Caprylic aldehyde results in increased methylation of gene:
- ACOT9, AIRE, BMP10, CCNA1, CCNB1IP1, CD163L1, CEP85, CHD3, COX17, CSNK1A1P1, DNAAF2, GJA9-MYCBP, H2BC6, HSD17B11, JCHAIN, KCNF1, KIF7, LHFPL3, LRRC74A, MFN1, MIR128-1, MIR583, MRPS18A, MYT1, NCOR1P1, NFXL1, NMBR, NUF2, OR10Z1, PCDHA10, PCDHA9, PDE4A, PEX2, PHACTR1, PIK3C2A, PLPPR5, PRH1-PRR4, PRKACB, REG1A, RPA4, SLK, SNCA, SPINK4, STPG4, TDRKH, THUMPD3, TRIM27, TTTY5, UBXN4, UGT2B10, WDR75, ZFHX2, ZNF525 (PMID 30002397)

Caprylic aldehyde results in increased expression of mRNA:
- ADGRE2, CEMIP, CYP1A1, DHRS9, SBSN (PMID 25014914)

Caprylic aldehyde results in decreased expression of mRNA:
- B3GALT4, CA9, SLC39A5 (PMID 25014914)

Caprylic aldehyde binds to protein:
- ALDH3B1 (PMID 20699116)

Caprylic aldehyde results in decreased methylation of gene:
- C9orf57 (PMID 30002397)

Interactions in context:
- AKR1B1 protein affects the reduction of caprylic aldehyde (PMID 11306073)
- GNA15 protein results in increased susceptibility to caprylic aldehyde (PMID 15598656)
- [GNA15 protein results in increased susceptibility to caprylic aldehyde] which results in increased activity of OR1A1B protein (PMID 15598656)
- GNAL protein results in increased susceptibility to caprylic aldehyde (PMID 15598656)
- [GNAL protein results in increased susceptibility to caprylic aldehyde] which results in increased activity of OR1A1B protein (PMID 15598656)

Effects on cell and tissue processes:
- caprylic aldehyde results in decreased cell growth, in A549 Cells (PMID 30002397)
- caprylic aldehyde affects regulation of respiratory gaseous exchange, in Lung (PMID 25108490)
